Organism: Bacillus subtilis 168
Source: DBTBS 4.1

Genes
Genes Synonyms Direction Genome position Function COG ID
yfiW
+ 916113..916889

 
yfiX
+ 916864..918684

 

Operon evidence: Northern blotting
Reference: BSORF, Genbank D85082

Promoters

No Data

Terminator

Terminator sequence Absolute position Position from stop codon Free energy [kcal/mol] Downstream of
AAAAAGACTCCGTCTAATAAGACGGAGTCTTTTTTTATTTCGTT
     >>>>>>>>>>    <<<<<<<<<<
919337..919360
653..676
-19.0
yfiX

Regulated operon: yfiWX
